MNXR171915: reaction in the MetaNetX namespace

Reaction: (9Z,12Z)-octadecadienoate (MNXM1108069) + NH4(+) (MNXM729302) = (9Z,12Z)-octadecadienamide (MNXM60181) + H2O (WATER)
Mass and charge balanced.
Compounds:
- (9Z,12Z)-octadecadienoate (MNXM1108069; chebi:30245), C18H31O2, charge -1, SMILES CCCCC/C=C\C/C=C\CCCCCCCC(=O)[O-]
- NH4(+) (MNXM729302; chebi:28938), H4N, charge 1, SMILES [H][N+]([H])([H])[H]
- (9Z,12Z)-octadecadienamide (MNXM60181; chebi:82984), C18H33NO, charge 0, SMILES CCCCC/C=C\C/C=C\CCCCCCCC(N)=O
- H2O (WATER; mnx:WATER), H2O, charge 0, SMILES [H]O[H]

The same reaction in each source database:
- Rhea 63020: (9Z,12Z)-octadecadienamide + H2O = (9Z,12Z)-octadecadienoate + NH4(+)
